triacontanoyl-CoA + 2 NADPH + 2 H(+) = triacontan-1-ol + 2 NADP(+) + CoA
Rhea reaction RHEA:81747

Left side:
- triacontanoyl-CoA [triacontanoyl-CoA(4−)]: CHEBI:76386; formula C51H90N7O17P3S, charge -4; SMILES CCCCCCCCCCCCCCCCCCCCCCCCCCCCCC(=O)SCCNC(=O)CCNC(=O)[C@H](O)C(C)(C)COP(=O)([O-])OP(=O)([O-])OC[C@H]1O[C@@H](n2cnc3c(N)ncnc32)[C@H](O)[C@@H]1OP(=O)([O-])[O-]
- 2 x NADPH [NADPH(4−)]: CHEBI:57783; formula C21H26N7O17P3, charge -4; SMILES NC(=O)C1=CN([C@@H]2O[C@H](COP(=O)([O-])OP(=O)([O-])OC[C@H]3O[C@@H](n4cnc5c(N)ncnc54)[C@H](OP(=O)([O-])[O-])[C@@H]3O)[C@@H](O)[C@H]2O)C=CC1
- 2 x H(+) [hydron]: CHEBI:15378; formula H, charge 1; SMILES [H+]
Right side:
- triacontan-1-ol: CHEBI:28409; formula C30H62O, charge 0; SMILES CCCCCCCCCCCCCCCCCCCCCCCCCCCCCCO
- CoA [coenzyme A(4−)]: CHEBI:57287; formula C21H32N7O16P3S, charge -4; SMILES CC(C)(COP(=O)([O-])OP(=O)([O-])OC[C@H]1O[C@@H](n2cnc3c(N)ncnc32)[C@H](O)[C@@H]1OP(=O)([O-])[O-])[C@@H](O)C(=O)NCCC(=O)NCCS
- 2 x NADP(+) [NADP(3−)]: CHEBI:58349; formula C21H25N7O17P3, charge -3; SMILES NC(=O)c1ccc[n+]([C@@H]2O[C@H](COP(=O)([O-])OP(=O)([O-])OC[C@H]3O[C@@H](n4cnc5c(N)ncnc54)[C@H](OP(=O)([O-])[O-])[C@@H]3O)[C@@H](O)[C@H]2O)c1
Reaction SMILES (left to right): CCCCCCCCCCCCCCCCCCCCCCCCCCCCCC(=O)SCCNC(=O)CCNC(=O)[C@H](O)C(C)(C)COP(=O)([O-])OP(=O)([O-])OC[C@H]1O[C@@H](N2C=NC3=C2N=CN=C3N)[C@H](O)[C@@H]1OP(=O)([O-])[O-].NC(=O)C1=CN([C@@H]2O[C@H](COP(=O)([O-])OP(=O)([O-])OC[C@H]3O[C@@H](N4C=NC5=C4N=CN=C5N)[C@H](OP(=O)([O-])[O-])[C@@H]3O)[C@@H](O)[C@H]2O)C=CC1.NC(=O)C1=CN([C@@H]2O[C@H](COP(=O)([O-])OP(=O)([O-])OC[C@H]3O[C@@H](N4C=NC5=C4N=CN=C5N)[C@H](OP(=O)([O-])[O-])[C@@H]3O)[C@@H](O)[C@H]2O)C=CC1.[H+].[H+]>>CCCCCCCCCCCCCCCCCCCCCCCCCCCCCCO.NC(=O)C1=CC=C[N+]([C@@H]2O[C@H](COP(=O)([O-])OP(=O)([O-])OC[C@H]3O[C@@H](N4C=NC5=C4N=CN=C5N)[C@H](OP(=O)([O-])[O-])[C@@H]3O)[C@@H](O)[C@H]2O)=C1.NC(=O)C1=CC=C[N+]([C@@H]2O[C@H](COP(=O)([O-])OP(=O)([O-])OC[C@H]3O[C@@H](N4C=NC5=C4N=CN=C5N)[C@H](OP(=O)([O-])[O-])[C@@H]3O)[C@@H](O)[C@H]2O)=C1.CC(C)(COP(=O)([O-])OP(=O)([O-])OC[C@H]1O[C@@H](N2C=NC3=C2N=CN=C3N)[C@H](O)[C@@H]1OP(=O)([O-])[O-])[C@@H](O)C(=O)NCCC(=O)NCCS
Status: approved, chemically balanced.
Specific form of: an ultra-long-chain fatty acyl-CoA + 2 NADPH + 2 H(+) = an ultra long-chain primary fatty alcohol + 2 NADP(+) + CoA (RHEA:81755)

Enzymes curated in Swiss-Prot (3 proteins, 3 organisms):
- Homo sapiens (Human): FAR2, Fatty acyl-CoA reductase 2 (Q96K12; physiological direction left-to-right; experimental; PMID:35238077)
- Bos taurus (Bovine): FAR2, Fatty acyl-CoA reductase 2 (Q0P5J1; physiological direction left-to-right; by similarity)
- Mus musculus (Mouse): Far2, Fatty acyl-CoA reductase 2 (Q7TNT2; physiological direction left-to-right; curator inference; PMID:35238077)

Literature: PMID:35238077
